# SIRT2
Organism: Homo sapiens
Modification: deacetylation
Protein name: NAD-dependent protein deacetylase sirtuin-2

Substrates and sites (the sources may list a subunit or partner of the modifying enzyme):
PCK1: Lys70 [SIGNOR; PMID 21726808]; Lys71 [SIGNOR; PMID 21726808]; Lys594 [SIGNOR; PMID 21726808]
PGAM1: Lys100 [SIGNOR; PMID 24786789]
PGAM2: Lys100 [SIGNOR; PMID 24786789]
TUBA4A: Lys40 [HPRD; PMID 12620231]